Pathway figure: Critical Appraisal of Filgotinib in the Treatment of Ulcerative Colitis: Current Evidence and Place in Therapy
Paper: Critical Appraisal of Filgotinib in the Treatment of Ulcerative Colitis: Current Evidence and Place in Therapy. Arianna Dal Buono, et al. Clin Exp Gastroenterol. 2022;15:121-128. PMC9329679, F1
Text mining of the figure suggests these Homo sapiens genes: IRF9, STAT2, TYK2, JAK1

Caption: JAK-STAT pathway in the signaling of inflammatory cytokines. JAK proteins are intracellular cytoplasmic tyrosine kinases constitutively associated with intracellular domains of type I and/or type II cytokine receptors; every JAK isoform exhibits binding preferences for different cytokines receptors. Once the extracellular ligand binds the receptor, JAKs activate in pairs via phosphorylation and downstream activate STAT transcription factors. This pathway regulates cellular growth, differentiation, migration, and survival, especially of the T lymphocytes. Created by Biorender.com.
